One subsystem of iEKO11_1354, a genome-scale metabolic model of Escherichia coli KO11FL: 1 reaction and 1 gene.

1. Pseudouridylate synthase
   2 H+ + Alpha-D-Ribose 5-phosphate + Uracil => H2O + Pseudouridine 5 phosphate C9H11N2O9P  (cytosol)
   Genes: EKO11_1143

Subsystem: Translation